Organism: Pseudomonas aeruginosa PAO1
Location: Cytoplasmic
General function: nucleotide metabolic process, response to stimulus, methylation, response to metal ion
Specific function: betaine-aldehyde dehydrogenase activity, S-adenosylmethionine-dependent methyltransferase activity, thiopurine S-methyltransferase activity

Protein: thiopurine methyltransferase (tpm, PA2832)